Glycerophospholipid metabolism in Sulfurisphaera tokodaii (strain DSM 16993 / JCM 10545 / NBRC 100140 / 7) (Sulfolobus tokodaii)

Class: Membrane lipid metabolism

Member: Geranylgeranylglyceryl phosphate synthase, gene STK_03100, UniProt Q975W8, EC 2.5.1.41
  sn-glycerol 1-phosphate + (2E,6E,10E)-geranylgeranyl diphosphate = sn-3-O-(geranylgeranyl)glycerol 1-phosphate + diphosphate [RHEA:23404]
  Cofactors: Mg(2+)
  Location: Cytoplasm
  Evidence for the pathway: by sequence model
Member: Digeranylgeranylglyceryl phosphate synthase, gene STK_14510, UniProt Q971A3, EC 2.5.1.42
  sn-3-O-(geranylgeranyl)glycerol 1-phosphate + (2E,6E,10E)-geranylgeranyl diphosphate = 2,3-bis-O-(geranylgeranyl)-sn-glycerol 1-phosphate + diphosphate [RHEA:18109]
  Cofactors: Mg(2+)
  Location: Cell membrane; Multi-pass membrane protein
  Function: Prenyltransferase that catalyzes the transfer of the geranylgeranyl moiety of geranylgeranyl diphosphate (GGPP) to the C2 hydroxyl of (S)-3-O-geranylgeranylglyceryl phosphate (GGGP). This reaction is the second ether-bond-formation step in the biosynthesis of archaeal membrane lipids.
  Evidence for the pathway: by sequence model
Member: CDP-archaeol synthase, gene carS (STK_04650), UniProt Q975E2, EC 2.7.7.67
  2,3-bis-O-(geranylgeranyl)-sn-glycerol 1-phosphate + CTP + H(+) = CDP-2,3-bis-O-(geranylgeranyl)-sn-glycerol + diphosphate [RHEA:25690]
  Cofactors: Mg(2+)
  Location: Cell membrane; Multi-pass membrane protein
  Evidence for the pathway: by sequence model
Member: Glycerol-1-phosphate dehydrogenase [NAD(P)+], gene egsA (STK_03440), UniProt P58460, EC 1.1.1.261
  sn-glycerol 1-phosphate + NAD(+) = dihydroxyacetone phosphate + NADH + H(+) [RHEA:21412]
  sn-glycerol 1-phosphate + NADP(+) = dihydroxyacetone phosphate + NADPH + H(+) [RHEA:21416]
  Cofactors: Zn(2+)
  Location: Cytoplasm
  Evidence for the pathway: by sequence model
